MNXR114984: ketimine reductase

Reaction: NAD(P) + (3R)-1,4-thiomorpholine-3-carboxylate = NAD(P)H + 3,4-dehydrothiomorpholine-3-carboxylate
Not balanced or not checked.
Compounds:
- NAD(P) (MNXM137; metacycM:NAD-P-OR-NOP), C21H25N7O14P2*, charge -1, SMILES [*]O[C@@H]1[C@H](O)[C@@H](COP(=O)([O-])OP(=O)([O-])OC[C@H]2O[C@@H]([N+]3=CC=CC(C(N)=O)=C3)[C@H](O)[C@@H]2O)O[C@H]1N1C=NC2=C(N)N=CN=C21
- (3R)-1,4-thiomorpholine-3-carboxylate (MNXM2566; chebi:176873), C5H9NO2S, charge 0, SMILES O=C([O-])[C@@H]1CSCC[NH2+]1
- NAD(P)H (MNXM162231; metacycM:NADH-P-OR-NOP), C21H26N7O14P2*, charge -2, SMILES [*]O[C@@H]1[C@H](O)[C@@H](COP(=O)([O-])OP(=O)([O-])OC[C@H]2O[C@@H](N3C=CCC(C(N)=O)=C3)[C@H](O)[C@@H]2O)O[C@H]1N1C=NC2=C1N=CN=C2N
- 3,4-dehydrothiomorpholine-3-carboxylate (MNXM2480; chebi:58517), C5H6NO2S, charge -1, SMILES O=C([O-])C1=NCCSC1
EC numbers: 1.5.1.25 (thiomorpholine-carboxylate dehydrogenase)

The same reaction in each source database:
- MetaCyc 1.5.1.25-RXN: NAD(P)+ + thiomorpholine-3-carboxylate <= NAD(P)H + 3,4-dehydrothiomorpholine-3-carboxylate + 2 H+
- ModelSEED rxn17244 (ketimine reductase; 1.5.1.25-RXN.c; ketimine-reducing enzyme; thiomorpholine-3-carboxylate:NAD(P)+ 5,6-oxidoreductase; thiomorpholine-carboxylate dehydrogenase): Thiomorpholine 3-carboxylate + NAD-P-OR-NOP = 2 H+ + 3,4-Dehydrothiomorpholine-3-carboxylate + NADH-P-OR-NOP
